Biosynthesis of mugineic acid family phytosiderophores (MAs) in graminaceous plants
Organism: Oryza sativa. WikiPathways WP5596.
Classified as: amino acid metabolic pathway

Biosynthetic pathway of mugineic acid family phytosiderophores.
Deoxymugineic Acid Synthase

Steps of the pathway (the order is not curated; it follows the arrows of the diagram):
1. S-Adenosyl-methionine leads to Nicotianamine (catalysed by Nicotianamine synthase (LOC4332608))
2. Nicotianamine leads to 3"-Keto intermediate (catalysed by Nicotianamine aminotransferase (LOC9267778))
3. 3"-Keto intermediate leads to 2′-deoxymugineic acid (catalysed by Deoxymugineic acid synthase (LOC4332187))
4. 2′-deoxymugineic acid leads to Other Mugineic Acid (MA)

Gene products (3): LOC4332608, LOC9267778, LOC4332187

Small molecules: 3"-Keto intermediate, S-Adenosyl-methionine (CHEBI:67040), Nicotianamine (CHEBI:17721), 2′-deoxymugineic acid, Other Mugineic Acid (MA) (CHEBI:25427)

References:
- Bashir K et al. (2006) Deoxymugineic Acid synthase: a gene important for fe-acquisition and homeostasis. Plant Signal Behav. PMID 19704569